The Isoleucine Biosynthesis pathway diagram
Automation of gene assignments to metabolic pathways using high-throughput expression data. Liviu Popescu, et al. BMC Bioinformatics. 2005;6:217-217. PMC1239907, F2

The Isoleucine Biosynthesis pathway diagram. The pathway layout is retrieved from the MetaCyc database. For each reaction we list the genes that can catalyze the reaction. A plus or minus sign indicates if the gene was assigned to the pathway in SGD. The expression profiles and their similarity score are shown for selected pairs of genes. Mapping between gene names and Biozon identifiers is given in Table 6.
